A compound

## Properties
* Formula: C10H7NO4
* Exact mass: 205.0375
* Mol weight: 205.17

## Reactions
* this compound + H2O <=> 4-(2-Amino-3-hydroxyphenyl)-2,4-dioxobutanoate (R03954, EC 2.6.1.63, 2.6.1.7)
* this compound + S-Adenosyl-L-methionine <=> 8-Methoxykynurenate + S-Adenosyl-L-homocysteine (R03955, EC 2.1.1.-)
* 3-Hydroxy-L-kynurenine + Glyoxylate <=> this compound + Glycine + H2O (R12693, EC 2.6.1.63)

## Pathways
* Tryptophan metabolism (map00380)

Name of this compound: Xanthurenic acid
KEGG compound C02470
Also called: Xanthurenate

## Cross-references
* CAS: 59-00-7
* PubChem: 5485
* ChEBI: 71201
* PDB-CCD: 4KL[PDBj]
* J-GLOBAL: J8.600B
